MNXR183657: reaction in the MetaNetX namespace

Reaction: UNKNOWN = 11a-hydroxytetracycline-6,12-hemiketal
Not balanced or not checked.
Compounds:
- UNKNOWN (MNXM1104964; seedM:cpd28297)
- 11a-hydroxytetracycline-6,12-hemiketal (MNXM819871; seedM:cpd32152), C22H24N2O9, charge 0, SMILES C[NH+](C)[C@@H]1C([O-])=C(C(N)=O)C(=O)[C@]2(O)[C@H]1C[C@@H]1[C@@]3(C)OC2(O)[C@@]1(O)C(=O)C1=C(O)C=CC=C13

The same reaction in each source database:
- ModelSEED rxn40773: 11a-hydroxytetracycline-6,12-hemiketal = UNKNOWN
